Relations of Homo sapiens 8-oxo-dGDP(3-) in HumanCyc, through Pathway Commons
Pathway Commons derived these pairs by rule from the database's reactions. Any PMIDs belong to those reactions, and may not test the pair.

8-oxo-dGDP(3-) is used to produce 8-oxo-dGMP(2-) [PMID 22556419].